diosquinone
Drosophila melanogaster, Comparative Toxicogenomics Database, MeSH C090981

Interactions in context:
- diosquinone inhibits the reaction [Rotenone results in increased expression of SOD1 mRNA] (PMID 32937168)

Effects on cell and tissue processes:
- diosquinone inhibits the reaction [[Rotenone affects lipid catabolic process] which results in increased abundance of Malondialdehyde], in Head (PMID 32937168)
- diosquinone inhibits the reaction [Rotenone results in decreased locomotion involved in locomotory behavior] (PMID 32937168)
